Adipose tissue plasticity and the pleiotropic roles of BMP signaling
Adipose tissue plasticity and the pleiotropic roles of BMP signaling. Shuwen Qian, et al. J Biol Chem. 2021 Jan-Jun;296:100678. PMC8131923, F3

BMPs stimulate adipogenesis at multiple stages. BMPs are secretory proteins and expressed by both adipocyte and stromal vascular cells with higher levels in adipocytes. BMP4 stimulates angiogenesis, which serves as stem cells niches for adipogenesis; BMP2,4,7 all play roles in commitment of multipotent stem cells to preadipocytes; BMP2 and BMP4 activate Lox mainly through Smad signaling during commitment; BMP4 and BMP7 also acquires adipocyte with beige activity during terminal differentiation through P38/MAPK pathway. BMP, bone morphogenetic protein; PDGFRβ, platelet-derived growth factor receptor beta.

Text mining of the figure suggests these Homo sapiens genes: BMP4, PDGFRB, BMP2, LOX, ATF2, BMP7
Text mining of the figure suggests these Mus musculus genes: Bmp4, Pdgfrb, Bmp2, Lox, Atf2, Bmp7
